Organism: Shewanella halifaxensis (strain HAW-EB4)

Sub-pathway: ADP-L-glycero-beta-D-manno-heptose from D-glycero-beta-D-manno-heptose 7-phosphate
Step 1 of 4: Bifunctional protein HldE, gene hldE (Shal_3550), UniProt B0TTF2, EC 2.7.1.167, 2.7.7.70
  D-glycero-beta-D-manno-heptose 7-phosphate + ATP = D-glycero-beta-D-manno-heptose 1,7-bisphosphate + ADP + H(+) [RHEA:27473]
  D-glycero-beta-D-manno-heptose 1-phosphate + ATP + H(+) = ADP-D-glycero-beta-D-manno-heptose + diphosphate [RHEA:27465]
  Function: Catalyzes the phosphorylation of D-glycero-D-manno-heptose 7-phosphate at the C-1 position to selectively form D-glycero-beta-D-manno-heptose-1,7-bisphosphate.
  Function: Catalyzes the ADP transfer from ATP to D-glycero-beta-D-manno-heptose 1-phosphate, yielding ADP-D-glycero-beta-D-manno-heptose.
  Evidence for the pathway: by sequence model
Step 3 of 4: Bifunctional protein HldE, gene hldE (Shal_3550), UniProt B0TTF2, EC 2.7.1.167, 2.7.7.70
  D-glycero-beta-D-manno-heptose 7-phosphate + ATP = D-glycero-beta-D-manno-heptose 1,7-bisphosphate + ADP + H(+) [RHEA:27473]
  D-glycero-beta-D-manno-heptose 1-phosphate + ATP + H(+) = ADP-D-glycero-beta-D-manno-heptose + diphosphate [RHEA:27465]
  Function: Catalyzes the phosphorylation of D-glycero-D-manno-heptose 7-phosphate at the C-1 position to selectively form D-glycero-beta-D-manno-heptose-1,7-bisphosphate.
  Function: Catalyzes the ADP transfer from ATP to D-glycero-beta-D-manno-heptose 1-phosphate, yielding ADP-D-glycero-beta-D-manno-heptose.
  Evidence for the pathway: by sequence model

Pathway: ADP-L-glycero-beta-D-manno-heptose biosynthesis (nucleotide-sugar biosynthesis) in Shewanella halifaxensis (strain HAW-EB4).
